Dihydroxyacetone Phosphate
Rattus norvegicus, Comparative Toxicogenomics Database, MeSH D004099

Interactions in context:
- TPI1 protein affects the metabolism of Dihydroxyacetone Phosphate (PMID 14762718)
